p-Coumaroyl-diketide-CoA (cpd17837) in ModelSEED biochemistry

formula C32H40N7O19P3S, charge -4; SMILES CC(C)(COP(=O)([O-])OP(=O)([O-])OC[C@H]1O[C@@H](n2cnc3c(N)ncnc32)[C@H](O)[C@@H]1OP(=O)([O-])[O-])[C@@H](O)C(=O)NCCC(=O)NCCSC(=O)CC(=O)/C=C/c1ccc(O)cc1; InChIKey FZWJGTSJBJBNKS-VVHSVQLPSA-J

Synonyms: (4-Coumaroyl)acetyl-CoA; 4-coumaroyl-diketide-CoA; 4-coumaroyl-diketide-coenzyme A; 4-coumaroylacetyl-CoA; p-coumaroyl-diketide-coenzyme A; p-coumaroyldiketide-CoA; p-coumaroyldiketide-coenzyme A

KEGG C17740; MetaCyc CPD-12184

Formed in:
- H+ + Malonyl-CoA + 4-Coumaroyl-CoA <=> CoA + CO2 + p-Coumaroyl-diketide-CoA (rxn14243, EC 2.3.1.-, 2.3.1.218)
Consumed in:
- H2O + 4-Coumaroyl-CoA + p-Coumaroyl-diketide-CoA <=> 2 CoA + CO2 + Bisdemethoxycurcumin (rxn14051, EC 2.3.1.-, 2.3.1.219)
- H2O + Feruloyl-CoA + p-Coumaroyl-diketide-CoA <=> 2 CoA + CO2 + Demethoxycurcumin (rxn14284, EC 2.3.1.-, 2.3.1.217)
- p-Coumaroyl-diketide-CoA => CoA + (4E)-5-(4-hydroxyphenyl)-3-oxopent-4-enoic acid (rxn21580)
- H2O + p-Coumaroyl-diketide-CoA => CoA + H+ + (4E)-5-(4-hydroxyphenyl)-3-oxopent-4-enoic acid (rxn58930)